N1x-N1y:*-O1b:C1z+C8y-C1z+C8y
KEGG reaction class RC03542 (atom-type changes at the reaction centre, the different atoms and the matched atoms)

## Substrate-product pairs
  Glandicoline A / Glandicoline B

## Reactions
  Glandicoline A + [Reduced NADPH---hemoprotein reductase] + Oxygen <=> Glandicoline B + [Oxidized NADPH---hemoprotein reductase] + H2O (R12442)
